MNXR123419: lipoyl synthase

Reaction: 2 5'-deoxyadenosine (MNXM1103313) + 4 Fe(2+) (MNXM1370983) + N(6)-[(R)-dihydrolipoyl]-L-lysine residue (MNXM17283) + 2 an oxidized ferredoxin [iron-sulfur] cluster (MNXM178) + 2 sulfide(2-) (MNXM730577) + 2 L-methionine (MNXM738804) + an [Fe-S] cluster scaffold protein (MNXM743904) = 2 S-adenosyl-L-methionine (MNXM1363767) + 2 a reduced ferredoxin [iron-sulfur] cluster (MNXM169) + 6 H(+) (MNXM1) + an [Fe-S] cluster scaffold protein carrying a [4Fe-4S]+2 cluster (MNXM743882) + a [lipoyl-carrier protein] N6-octanoyl-L-lysine (MNXM8958)
Mass and charge balanced.
Compounds:
- 5'-deoxyadenosine (MNXM1103313; chebi:17319), C10H13N5O3, charge 0, SMILES C[C@H]1O[C@@H](N2C=NC3=C2N=CN=C3N)[C@H](O)[C@@H]1O
- Fe(2+) (MNXM1370983; chebi:29033), Fe, charge 2, SMILES [Fe+2]
- N(6)-[(R)-dihydrolipoyl]-L-lysine residue (MNXM17283; chebi:83100), C14H26N2O2S2*2, charge 0, SMILES [*]N[C@@H](CCCCNC(=O)CCCC[C@@H](S)CCS)C([*])=O
- an oxidized ferredoxin [iron-sulfur] cluster (MNXM178; metacycM:Oxidized-ferredoxins), Fe2S2*8, charge 2, SMILES [*][*][Fe+3]1([*][*])[S-2][Fe+3]([*][*])([*][*])[S-2]1
- sulfide(2-) (MNXM730577; chebi:15138), S, charge -2, SMILES [S-2]
- L-methionine (MNXM738804; chebi:57844), C5H11NO2S, charge 0, SMILES CSCC[C@H]([NH3+])C(=O)[O-]
- an [Fe-S] cluster scaffold protein (MNXM743904; metacycM:Iron-Sulfur-Cluster-Scaffold-Proteins), C12H20N4O4S4*8, charge 0, SMILES [*]N[C@@H](CS)C([*])=O.[*]N[C@@H](CS)C([*])=O.[*]N[C@@H](CS)C([*])=O.[*]N[C@@H](CS)C([*])=O
- S-adenosyl-L-methionine (MNXM1363767; chebi:59789), C15H23N6O5S, charge 1, SMILES C[S+](CC[C@H]([NH3+])C(=O)[O-])C[C@H]1O[C@@H](N2C=NC3=C2N=CN=C3N)[C@H](O)[C@@H]1O
- a reduced ferredoxin [iron-sulfur] cluster (MNXM169; metacycM:Reduced-ferredoxins), Fe2S2*8, charge 1, SMILES [*][*][Fe+2]1([*][*])[S-2][Fe+3]([*][*])([*][*])[S-2]1
- H(+) (MNXM1; mnx:PROTON), H, charge 1, SMILES [H+]
- an [Fe-S] cluster scaffold protein carrying a [4Fe-4S]+2 cluster (MNXM743882; metacycM:Fe4S4-Cluster-Protein), C12H16Fe4N4O4S8*8, charge -2, SMILES [*]N[C@@H](C[S-]->[Fe]12[S+]3[Fe]4(<-[S-]C[C@H](N[*])C([*])=O)[S+]1[Fe-]1(<-[S-]C[C@H](N[*])C([*])=O)[S+]2[Fe-]3(<-[S-]C[C@H](N[*])C([*])=O)[S+]41)C([*])=O
- a [lipoyl-carrier protein] N6-octanoyl-L-lysine (MNXM8958; metacycM:Octanoylated-domains), C14H26N2O2*2, charge 0, SMILES [*]N[C@@H](CCCCNC(=O)CCCCCCC)C([*])=O
EC numbers: 2.8.1.8 (lipoyl synthase)

The same reaction in each source database:
- MetaCyc RXN0-949: 2 S-adenosyl-L-methionine + a [lipoyl-carrier protein] N6-octanoyl-L-lysine + an [Fe-S] cluster scaffold protein carrying a [4Fe-4S]+2 cluster + 6 H+ + 2 a reduced ferredoxin [iron-sulfur] cluster => a [lipoyl-carrier protein]-N6-[(R)-dihydrolipoyl]-L-lysine + 2 5'-deoxyadenosine + 2 L-methionine + an [Fe-S] cluster scaffold protein + 2 S2- + 4 Fe2+ + 2 an oxidized ferredoxin [iron-sulfur] cluster
